Possible Caenorhabditis elegans genes, matched automatically to the figure's text: elt-1, ceh-16, egl-18

Caption: EGL-18 mediates seam cell fate specification in the embryo and larva downstream of different inputs. (A) During embryogenesis, cells in the AB lineage that are fated to become seam cells are first specified to adopt an epidermal fate (‘epi’) via action of the GATA factor ELT-1. Later, expression of CEH-16 in these cells leads to expression of the GATA factor EGL-18 (these cells also express the related GATA factor ELT-6, not shown), leading them to adopt the lateral hypodermal or seam cell fate (‘SC’). These cells do not divide until larval life begins. (B) In larval life, some seam cells divide asymmetrically to generate a posterior daughter that retains the seam cell fate and the ability to divide further. Maintenance of this progenitor cell fate requires activation of the Wnt signaling pathway to maintain expression of egl-18 in only that daughter cell of the division. Thus an embryonic fate specification factor is reutilized to maintain a progenitor cell population in larval life, and egl-18 specifies the seam cell fate both embryonically and post-embryonically, but in response to different input signals.
Paper: The C. elegans embryonic fate specification factor EGL-18 (GATA) is reutilized downstream of Wnt signaling to maintain a population of larval progenitor cells. Lakshmi Gorrepati, et al. Worm. 2015 Jan-Mar;4(1):e996419. PMC4588385, F3
Pathway figure: EGL-18 mediates seam cell fate specification in the embryo and larva downstream of different inputs
